MNXR176469: transport of beta-D-glucosaminyl-(1->4)-beta-D-glucosamine by PTS

Reaction: beta-D-glucosaminyl-(1->4)-D-glucosamine [side 1] + 2 H(+) [side 2] + phosphoenolpyruvate [side 2] = pyruvate [side 2] + beta-D-glucosaminyl-(1->4)-beta-D-glucosamine-6-phosphate [side 2]
Mass and charge balanced. Transport between compartments.

The same reaction in each source database:
- ModelSEED rxn23061 (transport of beta-D-glucosaminyl-(1->4)-beta-D-glucosamine by PTS; RXN-12631.cp; transport of GlcN-GlcN by PTS): Phosphoenolpyruvate [inside] + 2-amino-4-O-(2-amino-2-deoxy-beta-D-glucopyranosyl)-2-deoxy-beta-D-glucopyranose [outside] = Pyruvate [inside] + beta-D-glucosaminyl-(1->4)-beta-D-glucosamine-6-phosphate [inside]
